Reaction: AH2 (MNXM1105763) + 5-hydroxy-2-furoyl-CoA (MNXM727180) = 2-furoyl-CoA (MNXM2321) + A (MNXM35) + H2O (WATER)
Not balanced or not checked.
Compounds:
- AH2 (MNXM1105763; chebi:17499), H4*, charge 0, SMILES [H][*]([H])([H])[H]
- 5-hydroxy-2-furoyl-CoA (MNXM727180; chebi:57365), C26H33N7O19P3S, charge -5, SMILES CC(C)(COP(=O)([O-])OP(=O)([O-])OC[C@H]1O[C@@H](N2C=NC3=C2N=CN=C3N)[C@H](O)[C@@H]1OP(=O)([O-])[O-])[C@@H](O)C(=O)NCCC(=O)NCCSC(=O)C1=CC=C([O-])O1
- 2-furoyl-CoA (MNXM2321; chebi:57333), C26H34N7O18P3S, charge -4, SMILES CC(C)(COP(=O)([O-])OP(=O)([O-])OC[C@H]1O[C@@H](N2C=NC3=C2N=CN=C3N)[C@H](O)[C@@H]1OP(=O)([O-])[O-])[C@@H](O)C(=O)NCCC(=O)NCCSC(=O)C1=CC=CO1
- A (MNXM35; chebi:13193), H4*, charge 0, SMILES [H][*]([H])([H])[H]
- H2O (WATER; mnx:WATER), H2O, charge 0, SMILES [H]O[H]

The same reaction in each source database:
- Rhea: 2-furoyl-CoA + A + H2O = 5-hydroxy-2-furoyl-CoA + AH2 + H(+)

Names: 2-furoyl-CoA dehydrogenase
EC numbers: 1.3.99.8 (2-furoyl-CoA dehydrogenase)
Source identifiers: Rhea 21480
MetaNetX MNXR189517
